plasmalogen degradation
Source: HumanCyc, through Pathway Commons. Organism: Homo sapiens.
These relations were computed from reaction records, so a cited paper may support only one of the underlying steps.

Network:
- Each of 1-(alk-1-enyl)-sn-glycero-3-phosphoethanolamine, 1-O-(alk-1-enyl)-sn-glycero-3-phosphocholine is consumed under control of ENPP2 [PMID 12176993]; TMEM86B [PMID 21515882].
- 1-(alk-1-enyl)-sn-glycero-3-phosphoethanolamine is used to produce 1-(alk-1-enyl)-sn-glycerol, 2-ammonioethyl (2R)-2,3-dihydroxypropyl phosphate zwitterion, O-phosphonatoethanaminium(1-), ethanolaminium(1+), fatty aldehyde.
- 1-(alk-1-enyl)-2-acyl-sn-glycero-3-phosphoethanolamine is used to produce 1-(alk-1-enyl)-sn-glycero-3-phosphoethanolamine, fatty acid.
- 1-O-(alk-1-enyl)-2-O-acyl-sn-glycero-3-phosphocholine is used to produce 1-O-(alk-1-enyl)-sn-glycero-3-phosphocholine, fatty acid.
- 1-O-(alk-1-enyl)-sn-glycero-3-phosphocholine is used to produce 1-(alk-1-enyl)-sn-glycerol, choline, choline alfoscerate, choline phosphate(1-), fatty aldehyde.
- ENPP2 controls production of choline, ethanolaminium(1+) [PMID 12176993].
- TMEM86B controls production of 2-ammonioethyl (2R)-2,3-dihydroxypropyl phosphate zwitterion, choline alfoscerate [PMID 21515882]; fatty aldehyde [PMID 21515882, 26463208].

Genes (2): ENPP2, TMEM86B
Small molecules (13): 1-(alk-1-enyl)-2-acyl-sn-glycero-3-phosphoethanolamine; 1-(alk-1-enyl)-sn-glycero-3-phosphoethanolamine; 1-(alk-1-enyl)-sn-glycerol; 1-O-(alk-1-enyl)-2-O-acyl-sn-glycero-3-phosphocholine; 1-O-(alk-1-enyl)-sn-glycero-3-phosphocholine; 2-ammonioethyl (2R)-2,3-dihydroxypropyl phosphate zwitterion; O-phosphonatoethanaminium(1-); choline; choline alfoscerate; choline phosphate(1-); ethanolaminium(1+); fatty acid; fatty aldehyde